pathway: Lysine degradation

ModelSEED model template for fungi. Each reaction is followed by the functional roles that bring it into a model.

H2O + NADP + Lysopine <=> NADPH + Pyruvate + L-Lysine + H+ (rxn00314; conditional)
H2O + O2 + L-Lysine <=> NH3 + H2O2 + 2-Oxo-6-aminocaproate (rxn00310; conditional)
  requires: L-lysine oxidase (EC 1.4.3.14)
2-Oxo-6-aminocaproate => H2O + H+ + delta1-Piperideine-2-carboxylate (rxn02916; spontaneous)
NAD + L-Pipecolate <=> NADH + 2 H+ + delta1-Piperideine-2-carboxylate (rxn01578; conditional)
  requires: Delta 1-piperideine-2-carboxylate reductase (EC 1.5.1.21) OR pyrroline-2-carboxylate reductase (EC 1.5.1.1)
NADP + L-Pipecolate <=> NADPH + 2 H+ + delta1-Piperideine-2-carboxylate (rxn01579; conditional)
  requires: Delta 1-piperideine-2-carboxylate reductase (EC 1.5.1.21) OR pyrroline-2-carboxylate reductase (EC 1.5.1.1)
H2O + NAD + Saccharopine <=> NADH + 2-Oxoglutarate + L-Lysine + H+ (rxn00510; conditional)
  requires: Saccharopine dehydrogenase [NAD+, L-lysine-forming] (EC 1.5.1.7)
NADPH + O2 + L-Lysine <=> H2O + NADP + N6-Hydroxy-L-lysine (rxn00311; conditional)
Acetyl-CoA + N6-Hydroxy-L-lysine <=> CoA + N6-Acetyl-N6-hydroxylysine (rxn02266; conditional)
H2O + NADP + Saccharopine <=> NADPH + 2-Oxoglutarate + L-Lysine + H+ (rxn00511; conditional)
  requires: Lysine ketoglutarate reductase (EC 1.5.1.8) (LOR) (LKR)
O2 + L-Lysine => H2O + CO2 + 5-Aminopentanamide (rxn00312; conditional)
  requires: Lysine 2-monooxygenase (EC 1.13.12.2)
H2O + 5-Aminopentanamide => NH3 + 5-Aminopentanoate (rxn01630; conditional)
  requires: 5-aminopentanamidase (EC 3.5.1.30)
2-Oxoglutarate + 5-Aminopentanoate <=> L-Glutamate + 5-Oxopentanoate (rxn01631; conditional)
H2O + NAD + 5-Oxopentanoate => NADH + 2 H+ + Glutarate (rxn01729; conditional)
  requires: Glutarate-semialdehyde dehydrogenase (EC 1.2.1.20)
ATP + CoA + Glutarate <=> ADP + Phosphate + Glutaryl-CoA (rxn01730; conditional)
  requires: glutarate---CoA ligase (EC 6.2.1.6)
NAD + (S)-3-Hydroxybutyryl-CoA <=> NADH + H+ + Acetoacetyl-CoA (rxn01451; conditional)
  requires: (Enoyl-CoA hydratase [isoleucine degradation] (EC 4.2.1.17) AND 3-hydroxyacyl-CoA dehydrogenase (EC 1.1.1.35)) OR 3-hydroxyacyl-CoA dehydrogenase (EC 1.1.1.35)
Butyrate + Acetoacetyl-CoA => Butyryl-CoA + Acetoacetate (rxn00994; conditional)
  requires: Butyrate-acetoacetate CoA-transferase subunit B (EC 2.8.3.9) OR Butyrate-acetoacetate CoA-transferase subunit A (EC 2.8.3.9)
H2O + NAD + Saccharopine <=> NADH + L-Glutamate + H+ + Allysine (rxn01662; conditional)
  requires: Saccharopine dehydrogenase (EC 1.5.1.9) OR saccharopine dehydrogenase (NAD+, L-glutamate-forming) (EC 1.5.1.9)
H2O + NAD + Allysine => NADH + 2 H+ + L-2-Aminoadipate (rxn02226; conditional)
  requires: L-aminoadipate-semialdehyde dehydrogenase small subunit (EC 1.2.1.31) OR L-aminoadipate-semialdehyde dehydrogenase large subunit (EC 1.2.1.31) OR L-aminoadipate-semialdehyde dehydrogenase (EC 1.2.1.31)
2-Oxoglutarate + L-2-Aminoadipate <=> L-Glutamate + 2-Oxoadipate (rxn01423; conditional)
  requires: Alpha-aminoadipate aminotransferase (EC 2.6.1.39)
H2O + NADP + Saccharopine <=> NADPH + L-Glutamate + H+ + Allysine (rxn01663; conditional)
  requires: Saccharopine dehydrogenase [NADP , L-glutamate-forming] (EC 1.5.1.10) OR saccharopine dehydrogenase (NADP+, L-glutamate-forming) (EC 1.5.1.10)
H2O + NADP + Allysine => NADPH + 2 H+ + L-2-Aminoadipate (rxn02227; conditional)
  requires: L-aminoadipate-semialdehyde dehydrogenase small subunit (EC 1.2.1.31) OR L-aminoadipate-semialdehyde dehydrogenase large subunit (EC 1.2.1.31) OR L-aminoadipate-semialdehyde dehydrogenase (EC 1.2.1.31)
L-3-Aminobutyryl-CoA <=> NH3 + Crotonyl-CoA (rxn02170; conditional)
NADH + H+ + Crotonyl-CoA => NAD + Butyryl-CoA (rxn00868; conditional)
  requires: Acyl-CoA dehydrogenase, short-chain specific (EC 1.3.99.2) OR Butyryl-CoA dehydrogenase (EC 1.3.99.2)
H2O + NAD + 4-Trimethylammoniobutanal <=> NADH + 2 H+ + gamma-butyrobetaine (rxn02350; conditional)
O2 + 2-Oxoglutarate + gamma-butyrobetaine <=> CO2 + Succinate + Carnitine (rxn01727; conditional)
Glycine + 4-Trimethylammoniobutanal <=> 3-Hydroxy-N6,N6,N6-trimethyl-L-lysine (rxn02351; conditional)
GTP + 5-Hydroxylysine <=> GDP + 5-Phosphonooxy-L-lysine (rxn02422; conditional)
UDP-galactose + 5-Hydroxylysine <=> UDP + H+ + Procollagen 5-(D-galactosyl)-L-lysine (rxn02423; conditional)
S-Adenosyl-L-methionine + Protein lysine <=> S-Adenosyl-homocysteine + H+ + Protein N6-methyl-L-lysine (rxn06515; conditional)
S-Adenosyl-L-methionine + Protein N6-methyl-L-lysine <=> S-Adenosyl-homocysteine + H+ + Protein N6,N6-dimethyl-L-lysine (rxn06804; conditional)
S-Adenosyl-L-methionine + Protein N6,N6-dimethyl-L-lysine <=> S-Adenosyl-homocysteine + H+ + Protein N6,N6,N6-trimethyl-L-lysine (rxn06805; conditional)
Acetyl-CoA + L-Lysine <=> CoA + H+ + N6-Acetyl-L-lysine (rxn00316; conditional)
H2O + N6-Acetyl-L-lysine <=> Acetate + L-Lysine (rxn00318; conditional)
L-Lysine <=> D-Lysine (rxn00320; conditional)
  requires: arginine racemase (EC 5.1.1.9)
D-Lysine <=> 2,5-Diaminohexanoate (rxn02045; conditional)
H2O + NAD + 2,5-Diaminohexanoate <=> NADH + NH3 + H+ + 2-Amino-5-oxohexanoate (rxn03204; conditional)
H2O + NADP + 2,5-Diaminohexanoate <=> NADPH + NH3 + H+ + 2-Amino-5-oxohexanoate (rxn03205; conditional)
L-Lysine <=> L-beta-Lysine (rxn00321; conditional)
  requires: Lysine 2,3-aminomutase (EC 5.4.3.2)
L-beta-Lysine <=> (3S,5S)-3,5-Diaminocaproate (rxn02344; conditional)
  requires: L-beta-lysine 5,6-aminomutase beta subunit (EC 5.4.3.3) OR L-beta-lysine 5,6-aminomutase alpha subunit (EC 5.4.3.3)
H2O + NAD + (3S,5S)-3,5-Diaminocaproate <=> NADH + NH3 + H+ + (S)-5-Amino-3-oxohexanoate (rxn02403; conditional)
L-Lysine + H+ => CO2 + Cadaverine (rxn00322; conditional)
  requires: Arginine decarboxylase (EC 4.1.1.19) OR Lysine decarboxylase, inducible (EC 4.1.1.18) OR Lysine decarboxylase 2, constitutive (EC 4.1.1.18)
L-Lysine + Acetylphosphate <=> Phosphate + H+ + N6-Acetyl-L-lysine (rxn01186; conditional)
2-Oxoglutarate + N6-Acetyl-L-lysine <=> L-Glutamate + 2-Oxo-6-acetamidocaproate (rxn02830; conditional)
  requires: N6-acetyl-beta-lysine transaminase (EC 2.6.1.65)
NADH + CO2 + H+ + 5-Acetamidopentanoate <=> H2O + NAD + 2-Oxo-6-acetamidocaproate (rxn02893; gapfilling)
H2O + 5-Acetamidopentanoate <=> Acetate + 5-Aminopentanoate (rxn01632; conditional)
H2O + 2-Oxo-6-acetamidocaproate <=> Acetate + 2-Oxo-6-aminocaproate (rxn02915; conditional)
O2 + L-Pipecolate => H2O2 + H+ + delta1-Piperideine-6-L-carboxylate (rxn01580; conditional)
  requires: L-pipecolate oxidase (1.5.3.7)
FAD + L-Pipecolate <=> H+ + delta1-Piperideine-6-L-carboxylate + FADH2 (rxn01581; conditional)
  requires: L-pipecolate dehydrogenase (EC 1.5.99.3)
O2 + 2-Oxoglutarate + N6,N6,N6-Trimethyl-L-lysine <=> CO2 + Succinate + 3-Hydroxy-N6,N6,N6-trimethyl-L-lysine (rxn02469; conditional)
  requires: trimethyllysine dioxygenase (EC 1.14.11.8)
D-Lysine + 2-Oxo acid <=> 2-Oxo-6-aminocaproate + D-Amino acid (rxn11968; conditional)
  requires: D-amino-acid transaminase (EC 2.6.1.21)